OptFlux repository model iCY1106: Amino Acid Metabolism:Arginine and proline metabolism (Ornithine cycle)
Organism: an organism that the file does not name
1 reaction and 1 gene.

reaction | equation | compartment | EC | gene rule | PMID
Acetylglutamate kinase | adenosine 5'-triphosphate + n-acetyl-l-glutamate → adenosine 5'-diphosphate + N-Acetyl-L-glutamyl 5-phosphate | mitochondrion | 2.7.2.8 | MA-139-32 | -